# STUB1 (STIP1 homology and U-box containing protein 1)

Organism: Homo sapiens
Source: CollecTRI2
Regulator class: candidate transcription cofactor
Content: signed links from curated resources and from text mining of abstracts (ExTRI2); counts in brackets are statements of an increase or a decrease

Activated targets (16):
- APOBEC3G (apolipoprotein B mRNA editing enzyme catalytic subunit 3G): ExTRI2; PMID 34425283
- AQP5 (aquaporin 5): ExTRI2; PMID 33544297
- CARD11 (caspase recruitment domain family member 11): ExTRI2; PMID 23322406
- CD70 (CD70 molecule): ExTRI2; PMID 27283392
- GPX4 (glutathione peroxidase 4): ExTRI2; PMID 35176976, 38110356
- IGF1 (insulin like growth factor 1): ExTRI2; PMID 38085649
- IGF1R (insulin like growth factor 1 receptor): ExTRI2; PMID 38085649
- IGFBP3 (insulin like growth factor binding protein 3): ExTRI2; PMID 38085649
- IL2 (interleukin 2): ExTRI2; PMID 23322406
- ITGAL (integrin subunit alpha L): ExTRI2; PMID 27283392
- LDHA (lactate dehydrogenase A): ExTRI2 (2 up, 0 down); PMID 36575252
- SNAI2 (snail family transcriptional repressor 2): ExTRI2; PMID 33718034
- TFEB (transcription factor EB): ExTRI2; PMID 37495008, 29209655
- TRPC1 (transient receptor potential cation channel subfamily C member 1): ExTRI2 (3 up, 0 down); PMID 31523420, 32873086
- TRPC4 (transient receptor potential cation channel subfamily C member 4): ExTRI2 (2 up, 0 down); PMID 32873086
- TRPC6 (transient receptor potential cation channel subfamily C member 6): ExTRI2 (3 up, 0 down); PMID 32873086, 31523420

Repressed targets (51):
- AGO1 (argonaute RISC component 1): ExTRI2; PMID 35533808
- AGO2 (argonaute RISC catalytic component 2): ExTRI2 (1 up, 1 down); PMID 35533808
- AGO3 (argonaute RISC catalytic component 3): ExTRI2; PMID 35533808
- AR (androgen receptor): ExTRI2; PMID 38197270, 32522824
- BAX (BCL2 associated X, apoptosis regulator): ExTRI2 (0 up, 2 down); PMID 34262937, 28257878
- BCL2 (BCL2 apoptosis regulator): ExTRI2 (1 up, 1 down); PMID 34262937, 28257878
- BMAL1 (basic helix-loop-helix ARNT like 1): ExTRI2 (0 up, 4 down); PMID 32041778, 32769176
- CASP3 (caspase 3): ExTRI2 (0 up, 2 down); PMID 34262937, 28257878
- CDK9 (cyclin dependent kinase 9): ExTRI2 (0 up, 2 down); PMID 37564002
- CDKN1A (cyclin dependent kinase inhibitor 1A): ExTRI2 (0 up, 2 down); PMID 22090276, 32041778
- CDKN2B (cyclin dependent kinase inhibitor 2B): ExTRI2; PMID 22090276
- CSF2RB (colony stimulating factor 2 receptor subunit beta): ExTRI2; PMID 36108743
- CTNNB1 (catenin beta 1): ExTRI2; PMID 33718034
- DICER1 (dicer 1, ribonuclease III): ExTRI2; PMID 35533808
- ENDOG (endonuclease G): ExTRI2 (0 up, 3 down); PMID 23764847
- ERBB2 (erb-b2 receptor tyrosine kinase 2): ExTRI2 (0 up, 2 down); PMID 34439093
- ESR1 (estrogen receptor 1): ExTRI2 (0 up, 2 down); PMID 21808025, 27603028
- FOXP3 (forkhead box P3): ExTRI2 (0 up, 3 down); PMID 33209884, 27324694, 37528345
- GATA4 (GATA binding protein 4): ExTRI2 (1 up, 1 down); PMID 17525155
- GUCY1A1 (guanylate cyclase 1 soluble subunit alpha 1): ExTRI2 (0 up, 3 down); PMID 17873020
- HSPA1B (heat shock protein family A (Hsp70) member 1B): ExTRI2 (0 up, 4 down); PMID 22456997
- ICAM1 (intercellular adhesion molecule 1): ExTRI2; PMID 22717542
- IGF2R (insulin like growth factor 2 receptor): ExTRI2; PMID 30450786
- IL1B (interleukin 1 beta): ExTRI2; PMID 22717542
- IL3 (interleukin 3): ExTRI2; PMID 36108743
- IL4R (interleukin 4 receptor): ExTRI2; PMID 24251647
- IL5 (interleukin 5): ExTRI2; PMID 36108743
- IL6 (interleukin 6): ExTRI2; PMID 22717542
- KCNQ1 (potassium voltage-gated channel subfamily Q member 1): ExTRI2; PMID 29256394
- KLF9 (KLF transcription factor 9): ExTRI2; PMID 37498069
- METTL14 (methyltransferase 14, N6-adenosine-methyltransferase non-catalytic subunit): ExTRI2; PMID 36597993
- METTL3 (methyltransferase 3, N6-adenosine-methyltransferase complex catalytic subunit): ExTRI2; PMID 36597993
- NANOG (Nanog homeobox): ExTRI2; PMID 35675767
- NFE2L2 (NFE2 like bZIP transcription factor 2): ExTRI2; PMID 37992540
- NOS2 (nitric oxide synthase 2): ExTRI2; PMID 35442559
- PGK1 (phosphoglycerate kinase 1): ExTRI2; PMID 33940159
- POU5F1 (POU class 5 homeobox 1): ExTRI2; PMID 35675767
- RFX1 (regulatory factor X1): ExTRI2; PMID 27283392
- RIPK3 (receptor interacting serine/threonine kinase 3): ExTRI2; PMID 26900751
- RUNX1 (RUNX family transcription factor 1): ExTRI2 (1 up, 1 down); PMID 28536267
- RUNX1T1 (RUNX1 partner transcriptional co-repressor 1): ExTRI2; PMID 28536267
- SMAD3 (SMAD family member 3): ExTRI2 (0 up, 2 down); PMID 24613385, 32737199
- SMYD2 (SET and MYND domain containing 2): ExTRI2; PMID 35939202
- SNAI1 (snail family transcriptional repressor 1): ExTRI2; PMID 33718034
- SOX2 (SRY-box transcription factor 2): ExTRI2; PMID 35675767
- STAT6 (signal transducer and activator of transcription 6): ExTRI2; PMID 24251647
- TGM2 (transglutaminase 2): ExTRI2 (0 up, 2 down); PMID 32553686
- TP53 (tumor protein p53): ExTRI2 (0 up, 2 down); PMID 31354907, 32041778
- VEZF1 (vascular endothelial zinc finger 1): ExTRI2 (0 up, 2 down); PMID 36241701
- YAP1 (Yes1 associated transcriptional regulator): ExTRI2 (0 up, 2 down); PMID 31393050
- YTHDF2 (YTH N6-methyladenosine RNA binding protein F2): ExTRI2; PMID 37515378

Targets with no sign in the literature, given a negative sign by the database's default rules (19):
- AQP2 (aquaporin 2): ExTRI2; PMID 32164329
- ARC (activity regulated cytoskeleton associated protein): ExTRI2; PMID 33431799
- BCL2L11 (BCL2 like 11): ExTRI2; PMID 34589606
- BDNF (brain derived neurotrophic factor): ExTRI2; PMID 36265406, 32850808
- DLG4 (discs large MAGUK scaffold protein 4): ExTRI2; PMID 36265406
- EIF5A (eukaryotic translation initiation factor 5A): ExTRI2; PMID 24509416
- GAST (gastrin): ExTRI2; PMID 30443176
- GLUD1 (glutamate dehydrogenase 1): ExTRI2; PMID 37416474
- HSPA4 (heat shock protein family A (Hsp70) member 4): ExTRI2; PMID 25259530
- IFNGR1 (interferon gamma receptor 1): ExTRI2; PMID 35395848
- KCNE1 (potassium voltage-gated channel subfamily E regulatory subunit 1): ExTRI2; PMID 29256394
- KDM3A (lysine demethylase 3A): ExTRI2; PMID 32522824
- MTPN (myotrophin): ExTRI2; PMID 38085649
- NQO1 (NAD(P)H quinone dehydrogenase 1): ExTRI2; PMID 21220432
- NUCB1 (nucleobindin 1): ExTRI2; PMID 27178152
- PAQR4 (progestin and adipoQ receptor family member 4): ExTRI2; PMID 36241701
- RPS14 (ribosomal protein S14): ExTRI2; PMID 36604982
- RUNX2 (RUNX family transcription factor 2): ExTRI2; PMID 18541707
- SNCA (synuclein alpha): ExTRI2; PMID 24664141
